Identification of biological pathway and process regulators using sparse partial least squares and triple-gene mutual interaction
Identification of biological pathway and process regulators using sparse partial least squares and triple-gene mutual interaction. Junyan Hong, et al. Sci Rep. 2021;11:13174. PMC8222328, F7

Gene regulatory networks produced by triple-gene mutual interaction (TGMI) (A) and sparse partial least squares (SPLS) (B) for Arabidopsis thaliana light reaction pathway using the RNA-seq data generated from leaf tissues. The yellow nodes represent light reaction pathway genes. All other nodes are the top 50 transcription factors that have the highest connectivity to pathway genes regardless of their colors. The red nodes represent known positive regulatory genes that affect light reaction pathway while the red edges are to show the connections of a true positive known pathway regulator with pathway genes.
